LINC01205 (Homo sapiens): relations recorded in Comparative Toxicogenomics Database

LINC01205 is affected by butan-1-ol [PMID 29432896].